Text mining of the figure suggests these Homo sapiens genes: TLR2, TLR6, CYP27B1, VDR, CDH2, SLPI, CCND1

Caption: Tumorigenic and pro-metastatic mechanisms of AMPs on gynecological cancers: (1) HBD3 and elafin activate NF-κB pathway [,]; (2) Elafin, S100A7 and SLPI induce MEK/ERK pathway [,,,,]; (3) SLPI promotes extracellular matrix remodeling and angiogenesis [,]; (4) LL-37 and S100A7 induce epithelial-mesenchymal transition (EMT) [,]; (5) HE4 controls cell cycle []; (6) A vicious circle between macrophages and ovarian cancer cells by interaction between LL-37 and versican V1 []. MEK, Mitogen-activated protein kinases; ERK, Extracellular signal-regulated kinases; RAGE, Receptor for advanced glycation end-products; EMT, Epithelial–mesenchymal transition; VDR, vitamin D receptor; TLR, Toll-like receptor; MMP, Matrix metalloproteinases; CYP27B1, Cytochrome P450 family 27 subfamily B member 1.
Paper: Roles of Antimicrobial Peptides in Gynecological Cancers. Chongyi Zhao, et al. Int J Mol Sci. 2022 Sep;23(17):10104. PMC9456504, F1
Pathway figure: Antimicrobial Peptides in Gynecological Cancers
